Target: POU4F3
Organism: Homo sapiens
Identifier: Q15319
Protein name: POU domain, class 4, transcription factor 3

Regulation collected from pathway and interaction resources:
1. ATOH1 (Transcription factor ATOH1) activates POU4F3 [SPIKE; PMID 15254021]
2. ATOH1 (Transcription factor ATOH1) induces transcription of POU4F3 [ExTRI, GEREDB, NTNU.Curated; PMID 19908278]
3. TFAP2A (Transcription factor AP-2-alpha) induces transcription of POU4F3 [ExTRI, NTNU.Curated; PMID 21858141]
4. TFAP2D (Transcription factor AP-2-delta) induces transcription of POU4F3 [Pavlidis2021; PMID 21858141]

Intercellular roles and location: intracellular